Capuani2015 - Human Core Catabolic Network (BioModels MODEL1506170000): Citric Acid Cycle
Organism: Homo sapiens
10 reactions and 25 genes.

- Flavin adenine dinucleotide oxidized + Succinate <=> Flavin adenine dinucleotide reduced + Fumarate in the model. succinate dehydrogenase (EC 1.3.99.1), encoded by 6389.1 and 6392.1 and 6391.1 and 6390.1.
- Fumarate + H2O <=> L-Malate in the model. fumarase (EC 4.2.1.2), encoded by 2271.1.
- L-Malate + Nicotinamide adenine dinucleotide <=> H+ + Nicotinamide adenine dinucleotide - reduced + Oxaloacetate in the model. malate dehydrogenase (EC 1.1.1.37), encoded by (130752.1) or (4190.1).
- Acetyl-CoA + H2O + Oxaloacetate => Citrate + Coenzyme A + H+ in the model. citrate synthase (EC 2.3.3.1, 2.3.3.16, 2.3.3.3), encoded by (1431.1) or (1431.2).
- Citrate <=> Isocitrate in the model. aconitase (EC 4.2.1.3), encoded by (3658.1) or (48.1).
- Isocitrate + Nicotinamide adenine dinucleotide => 2-Oxoglutarate + CO2 + Nicotinamide adenine dinucleotide - reduced in the model. Isocitrate dehydrogenase (NAD+) (EC 1.1.1.41), encoded by (3421.2 and 3420.3 and 3419.1) or (3420.1 and 3421.1 and 3419.1) or (3420.1 and 3421.1 and 3419.1) or (3420.3 and 3421.1 and 3419.1) or (3421.1 and 3419.1 and 3420.2) or (3421.2 and 3419.1 and 3420.2).
- 2-Oxoglutarate + Coenzyme A + Nicotinamide adenine dinucleotide => CO2 + Nicotinamide adenine dinucleotide - reduced + Succinyl-CoA in the model. _2-oxoglutarate dehydrogenase (EC 1.2.4.2), encoded by (4967.2) and (1738.1 and 8050.1) and (1743.1) or (4967.1) and (1738.1 and 8050.1) and (1743.1).
- ATP + Coenzyme A + Succinate <=> ADP + Phosphate + Succinyl-CoA in the model. Succinate--CoA ligase (ADP-forming) (EC 6.2.1.5), encoded by 8802.1 and 8803.1.
- Isocitrate + Nicotinamide adenine dinucleotide phosphate => 2-Oxoglutarate + CO2 + Nicotinamide adenine dinucleotide phosphate - reduced in the model. isocitrate dehydrogenase (NADP) (EC 1.1.1.42), encoded by 3417.1.
- 8 Acetyl-CoA + 23 ATP + 14 Nicotinamide adenine dinucleotide phosphate - reduced + 17 H2O => Hexadecanoate (n-C16:0) + 8 Coenzyme A + 14 Nicotinamide adenine dinucleotide phosphate + 23 ADP + 23 Phosphate + 10 H+ in the model. citrate shuttle, no gene assigned.